Appetite Regulation of TLR4-Induced Inflammatory Signaling
Appetite Regulation of TLR4-Induced Inflammatory Signaling. Yongxiang Li, et al. Front Endocrinol (Lausanne). 2021;12:777997. PMC8664591, F1

Central neuronal circuits involved in homeostatic and non-homeostatic systems. (A) Hypothalamic regulation of energy homeostasis. The Arc of the hypothalamus contains two groups of neurons: NPY/AgRP and POMC neurons. These neurons secrete orexigenic AgRP/NPY or anorexigenic POMC to the second-order neurons in the PVH and LH. In the PVN, neurons produce OT, TRH and CRH to decrease food intake. Neurons in the LH produce ORX and MCH to increase food intake. AgRP is an antagonist of anorectic MC4R expressed on neurons within the PVN. In the Arc, a local circuit exists in which POMC neurons receive GABAergic (inhibitory) input from NPY/AgRP neurons. The SF-1 nerve located in the VMH innervates POMC/CART neurons to enhance the anorexia function of POMC/CART neurons and is critically involved in the regulation of energy homeostasis. (B) The dopamine system, which contains connections between the midbrain and forebrain. The reward pathway includes dopaminergic neurons in the ventral tegmental area that project to the NAc and PFC. Dopamine, which is released from dopaminergic neurons in the VTA, binds to D1R or D2R in the NAc and D1R in the PFC, which contribute to food reward. In turn, D1R also inhibits DA and GABAergic neurons in the VTA through different GABA receptors to form negative feedback regulation. The VTA also contains GABAergic cells and Pnoc neurons that project to DA neurons to inhibit DA activity. In addition, DA neurons located in the SN also project to the DS, which potentially increases food reward behavior. Hyp, hypothalamus; Arc, arcuate nucleus; LHA, lateral hypothalamus area; PVN, paraventricular nucleus of the hypothalamus; VMH, ventromedial hypothalamus; 3V, 3rd ventricle; VTA, ventral tegmental area; NAc, nucleus accumbens; PFC, prefrontal cortex; DS, dorsal striatum; SN, substantia nigra; AgRP, agouti-related peptide; NPY, neuropeptide Y; POMC, proopiomelanocortin; Glu, glutamate; GABA, gamma-aminobutyric acid; MCH, melanin-concentrating hormone; α-MSH, α-melanocyte-stimulating hormone; CRH, corticotropin-releasing hormone; TRH, thyrotropin-releasing hormone; OT, oxytocin; DA, dopamine; D1R, dopamine 1 receptor; NOPR, nociceptin opioid peptide receptor.

Candidate Homo sapiens genes, from OCR of the figure and alias matching: NPY, MC4R, POMC, ARC, CRH, TRH
Candidate Mus musculus genes, from OCR of the figure and alias matching: Npy, ag, Mc4r, Crm, Pomc, Arc, Ds, Crh, Trh, da, Mch
